Organism: Homo sapiens
Source: Phospho.ELM

Substrates and sites (2):
- HSPB1 (heat shock protein family B (small) member 1): S78 VAAPAYSRALSRQLSSGVSEI; S82 AYSRALSRQLSSGVSEIRHTA; PMID 1730670
- KRT18 (keratin 18): S53 GSRISVSRSTSFRGGMGSGGL; PMID 7523419

Kinase or kinase group: p70S6Kb (ribosomal protein S6 kinase B2)
